RAC-alpha serine/threonine-protein kinase (AKT1, UniProt P31749)

Organism: Homo sapiens
EC: 2.7.11.1

Function:
AKT1 is one of 3 closely related serine/threonine-protein kinases (AKT1, AKT2 and AKT3) called the AKT kinase, and which regulate many processes including metabolism, proliferation, cell survival, growth and angiogenesis. This is mediated through serine and/or threonine phosphorylation of a range of downstream substrates. Over 100 substrate candidates have been reported so far, but for most of them, no isoform specificity has been reported. AKT is responsible of the regulation of glucose uptake by mediating insulin-induced translocation of the SLC2A4/GLUT4 glucose transporter to the cell surface. Phosphorylation of PTPN1 at 'Ser-50' negatively modulates its phosphatase activity preventing dephosphorylation of the insulin receptor and the attenuation of insulin signaling. Phosphorylation of TBC1D4 triggers the binding of this effector to inhibitory 14-3-3 proteins, which is required for insulin-stimulated glucose transport. AKT regulates also the storage of glucose in the form of glycogen by phosphorylating GSK3A at 'Ser-21' and GSK3B at 'Ser-9', resulting in inhibition of its kinase activity. Phosphorylation of GSK3 isoforms by AKT is also thought to be one mechanism by which cell proliferation is driven. AKT regulates also cell survival via the phosphorylation of MAP3K5 (apoptosis signal-related kinase). Phosphorylation of 'Ser-83' decreases MAP3K5 kinase activity stimulated by oxidative stress and thereby prevents apoptosis. AKT mediates insulin-stimulated protein synthesis by phosphorylating TSC2 at 'Ser-939' and 'Thr-1462', thereby activating mTORC1 signaling and leading to both phosphorylation of 4E-BP1 and in activation of RPS6KB1. AKT is involved in the phosphorylation of members of the FOXO factors (Forkhead family of transcription factors), leading to binding of 14-3-3 proteins and cytoplasmic localization. In particular, FOXO1 is phosphorylated at 'Thr-24', 'Ser-256' and 'Ser-319'. FOXO3 and FOXO4 are phosphorylated on equivalent sites. AKT has an important role in the regulation of NF-kappa-B-dependent gene transcription and positively regulates the activity of CREB1 (cyclic AMP (cAMP)-response element binding protein). The phosphorylation of CREB1 induces the binding of accessory proteins that are necessary for the transcription of pro-survival genes such as BCL2 and MCL1. AKT phosphorylates 'Ser-454' on ATP citrate lyase (ACLY), thereby potentially regulating ACLY activity and fatty acid synthesis. Activates the 3B isoform of cyclic nucleotide phosphodiesterase (PDE3B) via phosphorylation of 'Ser-273', resulting in reduced cyclic AMP levels and inhibition of lipolysis. Phosphorylates PIKFYVE on 'Ser-318', which results in increased PI(3)P-5 activity. The Rho GTPase-activating protein DLC1 is another substrate and its phosphorylation is implicated in the regulation cell proliferation and cell growth. AKT plays a role as key modulator of the AKT-mTOR signaling pathway controlling the tempo of the process of newborn neurons integration during adult neurogenesis, including correct neuron positioning, dendritic development and synapse formation. Signals downstream of phosphatidylinositol 3-kinase (PI(3)K) to mediate the effects of various growth factors such as platelet-derived growth factor (PDGF), epidermal growth factor (EGF), insulin and insulin-like growth factor I (IGF-I). AKT mediates the antiapoptotic effects of IGF-I. Essential for the SPATA13-mediated regulation of cell migration and adhesion assembly and disassembly. May be involved in the regulation of the placental development. Phosphorylates STK4/MST1 at 'Thr-120' and 'Thr-387' leading to inhibition of its: kinase activity, nuclear translocation, autophosphorylation and ability to phosphorylate FOXO3. Phosphorylates STK3/MST2 at 'Thr-117' and 'Thr-384' leading to inhibition of its: cleavage, kinase activity, autophosphorylation at Thr-180, binding to RASSF1 and nuclear translocation. Phosphorylates SRPK2 and enhances its kinase activity towards SRSF2 and ACIN1 and promotes its nuclear translocation. Phosphorylates RAF1 at 'Ser-259' and negatively regulates its activity. Phosphorylation of BAD stimulates its pro-apoptotic activity. Phosphorylates KAT6A at 'Thr-369' and this phosphorylation inhibits the interaction of KAT6A with PML and negatively regulates its acetylation activity towards p53/TP53.

Reactions catalysed:
Inhibitor of nuclear factor kappa-B kinase subunit alpha + Inhibitor of nuclear factor kappa-B kinase subunit beta => Inhibitor of nuclear factor kappa-B kinase subunit alpha + Inhibitor of nuclear factor kappa-B kinase subunit beta + Phosphate

Reactions it takes part in:
PIP3(16:0/16:0) + RAC-alpha serine/threonine-protein kinase => PIP3(16:0/16:0) + RAC-alpha serine/threonine-protein kinase
PIP3(16:0/16:0) + RAC-alpha serine/threonine-protein kinase => PIP3(16:0/16:0) + RAC-alpha serine/threonine-protein kinase + Phosphate; catalysed by 3-phosphoinositide-dependent protein kinase 1
[Pyruvate dehydrogenase [lipoamide]] kinase isozyme 1, mitochondrial => RAC-alpha serine/threonine-protein kinase
RAC-alpha serine/threonine-protein kinase => RAC-alpha serine/threonine-protein kinase with phosphorylation ; catalysed by 3-phosphoinositide-dependent protein kinase 1
3-phosphoinositide-dependent protein kinase 1 + p + RAC-alpha serine/threonine-protein kinase <=> AKT1_phosphate-phosphate complex + PPP2CA

Regulation:
PI3K activates (+) RAC-alpha serine/threonine-protein kinase
RAC-alpha serine/threonine-protein kinase activates (+) NF-κB
RAC-alpha serine/threonine-protein kinase inhibits (-) Bcl2-associated agonist of cell death
RAC-alpha serine/threonine-protein kinase activates (+) Forkhead box protein O1